Pathway: L-arginine biosynthesis
Organism: Mycolicibacterium smegmatis (strain ATCC 700084 / mc(2)155) (Mycobacterium smegmatis)

Class: Amino-acid biosynthesis

Sub-pathway: L-arginine from L-ornithine and carbamoyl phosphate
Step 1 of 3: Ornithine carbamoyltransferase, gene argF (MSMEG_3772), UniProt A0QYS8, EC 2.1.3.3
  carbamoyl phosphate + L-ornithine = L-citrulline + phosphate + H(+) [RHEA:19513] PMID:3566963
  Regulation: Inhibited by arginine, norvaline.
  Location: Cytoplasm
  Evidence for the pathway: by sequence model
Step 2 of 3: Argininosuccinate synthase, gene argG (MSMEG_3770), UniProt A0QYS6, EC 6.3.4.5
  L-citrulline + L-aspartate + ATP = 2-(N(omega)-L-arginino)succinate + AMP + diphosphate + H(+) [RHEA:10932]
  Location: Cytoplasm
  Evidence for the pathway: by sequence model
Step 3 of 3: Argininosuccinate lyase, gene argH (MSMEG_3769), UniProt A0QYS5, EC 4.3.2.1
  2-(N(omega)-L-arginino)succinate = fumarate + L-arginine [RHEA:24020]
  Location: Cytoplasm
  Evidence for the pathway: by sequence model

Sub-pathway: N(2)-acetyl-L-ornithine from L-glutamate
Step 2 of 4: Acetylglutamate kinase, gene argB (MSMEG_3774), UniProt A0QYT0, EC 2.7.2.8
  N-acetyl-L-glutamate + ATP = N-acetyl-L-glutamyl 5-phosphate + ADP [RHEA:14629]
  Location: Cytoplasm
  Evidence for the pathway: by sequence model
Step 4 of 4: Acetylornithine aminotransferase, gene argD (MSMEG_3773), UniProt A0QYS9, EC 2.6.1.11
  N(2)-acetyl-L-ornithine + 2-oxoglutarate = N-acetyl-L-glutamate 5-semialdehyde + L-glutamate [RHEA:18049]
  Cofactors: pyridoxal 5'-phosphate
  Location: Cytoplasm
  Evidence for the pathway: by sequence model
